# DACH2
Organism: Homo sapiens
Identifier: Q96NX9
Protein name: Dachshund homolog 2

Regulation collected from pathway and interaction resources:
PAX3 (Paired box protein Pax-3) activates DACH2 [SPIKE; PMID 14695375]
SIX1 (Homeobox protein SIX1) inhibits DACH2 [SPIKE; PMID 14695375]
HIF1A (Hypoxia-inducible factor 1-alpha) regulates transcription of DACH2 [HTRIdb; PMID 19828020]

Intercellular roles and location: intracellular